Regulon: YwrC regulon
Organism: Bacillus amyloliquefaciens FZB42
Source: RegPrecise 3
Regulator type: Transcription factor
Size: 3 genes in 1 operons
Method: comparative genomics reconstruction; positions are relative to the first gene's start codon
Biological process: Metal homeostasis
Regulator family: AsnC
Regulator locus tag: RBAM_033280
Regulog: YwrC - Bacillales

Regulated operons:
Operon ywrC-ywrB-ywrA
  Site: TTACGTATCGAAA at -92 (score 4.7)
  ywrC (RBAM_033280): Transcriptional regulator, AsnC family
  ywrB (RBAM_033290): Chromate transporter family protein
  ywrA (RBAM_033300): Chromate transporter family protein
